RCN2 (reticulocalbin 2, EF-hand calcium binding domain)
Signalling relations curated in SPIKE. Organism: Homo sapiens.

- Interacts with: TRADD (Y2H) [PMID 14743216, 17145710]; RIPK1 (Y2H) [PMID 14743216, 17145710]; CFTR (Y2H) [PMID 17145710]; RPAIN [PMID 14743216]; GABARAPL2 [PMID 20562859]; MAP3K1 (Y2H) [PMID 14743216, 17145710]; GABARAP [PMID 20562859]; TNFRSF1B (Y2H) [PMID 14743216, 17145710]; TNFRSF1A (Y2H) [PMID 14743216, 17145710]; TRAF6 (Y2H) [PMID 14743216, 17145710]; TRAF1 (Y2H) [PMID 14743216, 17145710]; GABARAPL1 [PMID 20562859]; BAG6 (IP) [PMID 16169070, 16713569]